EC 2.3.3.16: citrate synthase (unknown stereospecificity) (BRENDA) (part 4 of 5)
Reaction: acetyl-CoA + H2O + oxaloacetate = citrate + CoA

Barone, P.; Rosellini, D.; Lafayette, P.; Bouton, J.; Veronesi, F.; Parrott, W. Bacterial citrate synthase expression and soil aluminum tolerance in transgenic alfalfa (2008), Plant Cell Rep., 27, 893-901.
Organisms: Pseudomonas aeruginosa
Protein: gene CS
Variants: overexpression of Pseudomonas aeruginosa citrate synthase in transgenic alfalfa, Medicago sativa, plants leads to increased soil aluminum tolerance and increased exclusion of Al from the root tip, overview
Cloning: alfalfa is engineered by introducing the citrate synthase gene controlled by the Arabidopsis Act2 constitutive promoter or the tobacco RB7 root-specific promoter. Fifteen transgenic plants are assayed for exclusion of aluminum from the root tip, for internal citrate content, for growth in in vitro assays, or for shoot and root growth in either hydroponics or in soil assays. Based on the soil assays, two transgenic events are identified that are more aluminum-tolerant than the non-transgenic control, confirming that citrate synthase overexpression can be a useful tool to help achieve aluminum tolerance; overexpression of the CS gene under control of the Arabidopsis thaliana Act2 constitutive promoter or the Nicotiana tabacum RB7 root-specific promoter in alfalfa, Medicago sativa, using the Agrobacterium tumefaciens, strain LBA4404, transformation method

Sienkiewicz-Porzucek, A.; Nunes-Nesi, A.; Sulpice, R.; Lisec, J.; Centeno, D.C.; Carillo, P.; Leisse, A.; Urbanczyk-Wochniak, E.; Fernie, A.R. Mild reductions in mitochondrial citrate synthase activity result in a compromised nitrate assimilation and reduced leaf pigmentation but have no effect on photosynthetic performance or growth (2008), Plant Physiol., 147, 115-127.
Organisms: Solanum lycopersicum, Solanum lycopersicum Moneymaker
Protein: Moneymaker [Solanum lycopersicum, Solanum lycopersicum Moneymaker]
Localisation: mitochondrion (mild reductions in mitochondrial citrate synthase activity results in a compromised nitrate assimilation and reduced leaf pigmentation but have no effect on photosynthetic performance or growth) [Solanum lycopersicum]
Source tissue: leaf (mild reductions in mitochondrial citrate synthase activity results in a compromised nitrate assimilation and reduced leaf pigmentation but have no effect on photosynthetic performance or growth) [Solanum lycopersicum]
Cloning: the 1195-bp fragment of the mitochondrial citrate synthase enzyme is cloned in antisense orientation into the vector pBINAR between the CaMV 35S promoter and the ocs terminator. This construct is introduced into plants by an Agrobacterium [Solanum lycopersicum]
Names used: MCS [Solanum lycopersicum]

Snow, C.; Qi, G.; Hayward, S. Essential dynamics sampling study of adenylate kinase: comparison to citrate synthase and implication for the hinge and shear mechanisms of domain motions (2007), Proteins, 67, 325-337.
Organisms: Escherichia coli
Substrates and products: mechanism for domain closure. It appears that there is a common barrier between the open- and closed-domain conformations that cannot be overcome in either exploring or targeting simulations. For citrate synthase in the open conformation there are 258 atoms from both domains that are in the domain-contact sets. This increases to only 284 for the closed structure. These atoms come from 61 residues in the open which increases to 66 in the closed. Of these, 57 are common to both open and closed conformations

Larson, S.B.; Day, J.S.; Nguyen, C.; Cudney, R.; McPherson, A. Structure of pig heart citrate synthase at 1.78 A resolution (2009), Acta Crystallogr. Sect. F, 65, 430-434.
Organisms: Sus scrofa
Protein: CS (P00889)
Source tissue: heart
Subunits: homodimer (2 * about 50000)
Crystal structure: pH 7.8, PEG 3350, aspartame, benzamidine, cysteamine
Purification: commercial preparation
Names used: citrate synthase

Kurz, L.C.; Constantine, C.Z.; Jiang, H.; Kappock, T.J. The partial substrate dethiaacetyl-coenzyme A mimics all critical carbon acid reactions in the condensation half-reaction catalyzed by Thermoplasma acidophilum citrate synthase (2009), Biochemistry, 48, 7878-7891.
Organisms: Thermoplasma acidophilum
Protein: gltA (P21553)
Substrates and products: oxaloacetate + acetyl-CoA + H2O -> citrate + CoA
Inhibitors (-): dethiaacetyl-CoA (partial substrate)
kcat: 0.0001 s-1 for acetyl-CoA (D317N mutant protein, value is very uncertain); 0.0001 s-1 for oxaloacetate (D317N mutant protein, value is very uncertain); 0.0015 s-1 for acetyl-CoA (D317G mutant protein); 0.0015 s-1 for oxaloacetate (D317G mutant protein); 9.2 s-1 for acetyl-CoA (wild-type protein); 9.2 s-1 for oxaloacetate (wild-type protein)
Variants: D12N (reference for pI-value analysis); D317G (D317 removes the acetyl-CoA methyl proton during catalysis); D317N (D317 removes the acetyl-CoA methyl proton during catalysis); H187Q (active site); H222Q (active site); H262Q (active site); W245F/W115F/W17F (containing a single W (W348)); W348Y (primary emitter in fluorescence analysis)
pI: 8.6 (W245F/W115F/W17F mutant protein, isoelectric focusing); 8.8 (D317G mutant protein, isoelectric focusing); 8.8 (D317N mutant protein, isoelectric focusing); 8.9 (wild-type protein, isoelectric focusing); 9.1 (D12N mutant protein, isoelectric focusing)
Names used: citrate synthase

Mailloux, R.J.; Lemire, J.; Kalyuzhnyi, S.; Appanna, V. A novel metabolic network leads to enhanced citrate biogenesis in Pseudomonas fluorescens exposed to aluminum toxicity (2008), Extremophiles, 12, 451-459.
Organisms: Pseudomonas fluorescens
Names used: citrate synthase

Mittal, M.; Picossi, S.; Sonenshein, A.L. CcpC-dependent regulation of citrate synthase gene expression in Listeria monocytogenes (2009), J. Bacteriol., 191, 862-872.
Organisms: Listeria monocytogenes
Cloning: expressed in Bacillus subtilis
Names used: citrate synthase

Buch, A.D.; Archana, G.; Kumar, G.N. Enhanced citric acid biosynthesis in Pseudomonas fluorescens ATCC 13525 by overexpression of the Escherichia coli citrate synthase gene (2009), Microbiology, 155, 2620-2629.
Organisms: Escherichia coli
Cloning: expressed in Pseudomonas fluorescens ATCC 13525
Names used: citrate synthase

Han, Y.; Zhang, W.; Zhang, B.; Zhang, S.; Wang, W.; Ming, F. One novel mitochondrial citrate synthase from Oryza sativa L. can enhance aluminum tolerance in transgenic tobacco (2009), Mol. Biotechnol., 42, 299-305.
Organisms: Oryza sativa
Localisation: mitochondrion
Source tissue: epidermis; exodermis; leaf; root; stele
Cloning: expressed in Pichia pastoris, expressed in Nicotiana tabacum
Names used: citrate synthase

Deng, W.; Luo, K.; Li, Z.; Yang, Y.; Hu, N.; Wu, Y. Overexpression of Citrus junos mitochondrial citrate synthase gene in Nicotiana benthamiana confers aluminum tolerance (2009), Planta, 230, 355-365.
Organisms: Citrus junos
Protein: Q6T8H1
Localisation: mitochondrion
Source tissue: root
Subunits: x * 51700, calculated
Molecular weight: 51700 Da (x * 51700, calculated)
pI: 6.66 (calculated)
Cloning: expressed in Nicotiana benthamiana
Names used: citrate synthase

Loehlein-Werhahn, G.; Goepfert, P.; Kollmann-Koch, A.; Eggerer, H. Studies on the citryl-CoA-dependent inhibition of citrate-synthase with source variants from bakers yeast, Escherichia coli and Sulfolobus solfataricus (1988), Biol. Chem. Hoppe-Seyler, 369, 417-424.
Organisms: Saccharolobus solfataricus
Substrates and products: acetyl-CoA + H2O + oxaloacetate -> citrate + CoA

van Ooyen, J.; Noack, S.; Bott, M.; Reth, A.; Eggeling, L. Improved L-lysine production with Corynebacterium glutamicum and systemic insight into citrate synthase flux and activity (2012), Biotechnol. Bioeng., 109, 2070-2081.
Organisms: Corynebacterium glutamicum
Substrates and products: acetyl-CoA + H2O + oxaloacetate -> citrate + CoA
Names used: citrate synthase

Moore, V.; Kanu, A.; Byron, O.; Campbell, G.; Danson, M.J.; Hough, D.W.; Crennell, S.J. Contribution of inter-subunit interactions to the thermostability of Pyrococcus furiosus citrate synthase (2011), Extremophiles, 15, 327-336.
Organisms: Pyrococcus furiosus
Protein: gltA (Q53554)
Substrates and products: acetyl-CoA + H2O + oxaloacetate -> citrate + CoA
Variants: D113A (mutant with reduce thermostability); D113S (mutant with reduce thermostability)
Subunits: homodimer (2 * 43290, calculated from amino acid sequence)
Molecular weight: 43290 Da (2 * 43290, calculated from amino acid sequence)
Cloning: expressed in Escherichia coli
Purification: Matrex Red Gel A affinity column chromatography
Renaturation: complete recovery of activity is observed after incubation for 1 h at 50°C by a 20fold dilution in 50 mM phosphate buffer of the enzyme fully unfolded in 6 M guanidine-HCl
Names used: citrate synthase

van Ooyen, J.; Emer, D.; Bussmann, M.; Bott, M.; Eikmanns, B.J.; Eggeling, L. Citrate synthase in Corynebacterium glutamicum is encoded by two gltA transcripts which are controlled by RamA, RamB, and GlxR (2011), J. Biotechnol., 154, 140-148.
Organisms: Corynebacterium glutamicum
Substrates and products: acetyl-CoA + H2O + oxaloacetate -> citrate + CoA
Specific activity: 0.99 µmol/min/mg (glucose-grown cells, pH and temperature not specified in the publication); 1.26 µmol/min/mg (acetate-grown cells, pH and temperature not specified in the publication)
Source tissue: culture condition:acetate-grown cell; culture condition:glucose-grown cell
Variants: whereas strain WTDELTAP1gltA still exhibits 15% of the activity of the wild type enzyme, no citrate synthase activity is detected in extracts of strain WTDELTAP12gltA
Names used: citrate synthase; gltA

Min, I.S.; Bang, J.Y.; Seo, S.W.; Lee, C.H.; Maeng, P.J. Differential expression of citA gene encoding the mitochondrial citrate synthase of Aspergillus nidulans in response to developmental status and carbon sources (2010), J. Microbiol., 48, 188-198.
Organisms: Aspergillus nidulans, Aspergillus nidulans FGSC A26
Protein: citA (O00098) (formerly Aspergillus nidulans) [Aspergillus nidulans, Aspergillus nidulans FGSC A26]
Substrates and products: acetyl-CoA + H2O + oxaloacetate -> citrate + CoA [Aspergillus nidulans, Aspergillus nidulans FGSC A26]
Localisation: mitochondrion [Aspergillus nidulans]
Source tissue: conidiophore [Aspergillus nidulans]; mycelium [Aspergillus nidulans]
Subunits: x * 52200, deduced from amino acid sequence [Aspergillus nidulans]
Molecular weight: 52200 Da (x * 52200, deduced from amino acid sequence) [Aspergillus nidulans]
Cloning: expressed in Escherichia coli DH5alpha cells [Aspergillus nidulans]
Names used: CitA [Aspergillus nidulans]; citrate synthase [Aspergillus nidulans]; EC 4.1.3.7 (formerly) [Aspergillus nidulans]

Lill, U.; Lefrank, S.; Henschen, A.; Eggerer, H. Conversion, by limited proteolysis, of an archaebacterial citrate synthase into essentially a citryl-CoA hydrolase (1992), Eur. J. Biochem., 208, 459-466.
Organisms: Saccharolobus solfataricus, Saccharolobus solfataricus P2, Saccharolobus solfataricus P1
Protein: gltA (P80148) [Saccharolobus solfataricus, Saccharolobus solfataricus P2]
Substrates and products: acetyl-CoA + H2O + oxaloacetate -> citrate + CoA (limited proteolysis of citrate synthase from Sulfolobus solfataricus by trypsin reduces the rate of the overall reaction (acetyl-CoA + oxaloacetate + H2O -> citrate + CoASH) to 4% but does not affect the hydrolysis of citryl-CoA. A connecting link between the enzyme's ligase and hydrolase activity becomes impaired specifically on treatment with trypsin. Other proteolytic enzymes like chymotrypsin and subtilisin inactivate catalytic functions of citrate synthase, ligase and hydrolase, equally well) [Saccharolobus solfataricus, Saccharolobus solfataricus P1]; acetyl-CoA + H2O + oxaloacetate -> citrate + CoA (the activity with propanoyl-CoA is not tested) [Saccharolobus solfataricus, Saccharolobus solfataricus P2]
Inhibitors (-): limited proteolysis of citrate synthase from Sulfolobus solfataricus by trypsin reduces the rate of the overall reaction (acetyl-CoA + oxaloacetate + H2O -> citrate + CoASH) to 4% but does not affect the hydrolysis of citryl-CoA. A connecting link between the enzyme's ligase and hydrolase activity becomes impaired specifically on treatment with trypsin. Other proteolytic enzymes like chymotrypsin and subtilisin inactivate catalytic functions of citrate synthase, ligase and hydrolase, equally well [Saccharolobus solfataricus]; S-carboxymethyl-CoA (competitive inhibition versus acetyl-CoA, non-competitive inhibition versus oxaloacetate; inhibits the native enzyme competitively versus acetyl-CoA and non-competitively versus oxaloacetate) [Saccharolobus solfataricus]
Ki: 0.00037 mM for S-carboxymethyl-CoA (25°C, pH and temperature not specified in the publication, competitive inhibition versus acetyl-CoA) [Saccharolobus solfataricus]; 0.00037 mM for S-carboxymethyl-CoA (pH and temperature not specified in the publication, competitively inhibition versus acetyl-CoA) [Saccharolobus solfataricus]; 0.0024 mM for S-carboxymethyl-CoA (25°C, pH and temperature not specified in the publication, non-competitive inhibition versus oxaloacetate) [Saccharolobus solfataricus]; 0.0024 mM for S-carboxymethyl-CoA (non-competitively inhibition versus oxaloacetate, pH and temperature not specified in the publication) [Saccharolobus solfataricus]
KM: 0.0075 mM for acetyl-CoA (pH and temperature not specified in the publication) [Saccharolobus solfataricus]; 0.0075 mM for acetyl-CoA (25°C, pH and temperature not specified in the publication) [Saccharolobus solfataricus]; 0.0183 mM for oxaloacetate (pH and temperature not specified in the publication) [Saccharolobus solfataricus]; 0.0183 mM for oxaloacetate (25°C, pH and temperature not specified in the publication) [Saccharolobus solfataricus]
Variants: citrate synthase is converted by limited proteolysis into a citryl-CoA hydrolase. Tryptic hydrolysis occurs at the N-terminal region of citrate synthase. The peptide removed from the enzyme by trypsin contains less than about 15 amino acid residues [Saccharolobus solfataricus]
Subunits: dimer [Saccharolobus solfataricus]
pH optimum: 5-6 [Saccharolobus solfataricus]
Temperature optimum: 25 °C (assay at) [Saccharolobus solfataricus]
pI: 6.7 (isoelectric focusing, pH-range 5.5-8.5, 10°C, native citrate synthase) [Saccharolobus solfataricus]; 6.7 (native citrate synthase) [Saccharolobus solfataricus]
Storage: -20°C, 7-10 mg/ml, 50 mM Tris buffer, pH 8.0, stable for at least 1 year [Saccharolobus solfataricus]
Names used: SSO2589 (locus name) [Saccharolobus solfataricus]

Connaris, H.; West, S.M.; Hough, D.W.; Danson, M.J. Cloning and overexpression in Escherichia coli of the gene encoding citrate synthase from the hyperthermophilic Archaeon Sulfolobus solfataricus (1998), Extremophiles, 2, 61-66.
Organisms: Saccharolobus solfataricus, Saccharolobus solfataricus P2
Protein: gltA (P80148) [Saccharolobus solfataricus, Saccharolobus solfataricus P2]
Substrates and products: acetyl-CoA + oxaloacetate + H2O -> citrate + CoA (the activity with propanoyl-CoA is not tested) [Saccharolobus solfataricus, Saccharolobus solfataricus P2]
Subunits: x * 42679, calculated from sequence [Saccharolobus solfataricus]
Molecular weight: 42679 Da (x * 42679, calculated from sequence) [Saccharolobus solfataricus]
pH optimum: 8 (assay at) [Saccharolobus solfataricus]
Temperature optimum: 55 °C (assay at) [Saccharolobus solfataricus]
Thermal stability: 95 °C (half-life: 8 min) [Saccharolobus solfataricus]
Cloning: overexpression in Escherichia coli [Saccharolobus solfataricus]
Purification: heat step and dye-ligand affinity chromatography [Saccharolobus solfataricus]
Names used: SSO2589 (locus name) [Saccharolobus solfataricus]

Connaris, H.; Chaudhuri, J.B.; Danson, M.J.; Hough, D.W. Expression, reactivation, and purification of enzymes from Haloferax volcanii in Escherichia coli. (1999), Biotechnol. Bioeng., 64, 38-45.
Organisms: Haloferax volcanii, Haloferax volcanii DSM 3757
Protein: citZ (D4GS06) [Haloferax volcanii, Haloferax volcanii DSM 3757]
Substrates and products: acetyl-CoA + H2O + oxaloacetate -> citrate + CoA [Haloferax volcanii, Haloferax volcanii DSM 3757]
Inhibitors (-): KCl (at 0.2 M KCl, approximately 60% of its maximal activity) [Haloferax volcanii]
KM: 0.026 mM for oxaloacetate (30°C, pH 8.0, native enzyme) [Haloferax volcanii]; 0.027 mM for oxaloacetate (30°C, pH 8.0, recombinant enzyme) [Haloferax volcanii]; 123 mM for acetyl-CoA (30°C, pH 8.0, recombinant enzyme) [Haloferax volcanii]; 125 mM for acetyl-CoA (30°C, pH 8.0, native enzyme) [Haloferax volcanii]
Specific activity: 40 µmol/min/mg (37°C, pH 8.0) [Haloferax volcanii]
Subunits: x * 42000, SDS-PAGE [Haloferax volcanii]
Molecular weight: 42000 Da (x * 42000, SDS-PAGE) [Haloferax volcanii]
pH optimum: 8 (assay at) [Haloferax volcanii]
Temperature optimum: 30 °C (assay at) [Haloferax volcanii]
Storage: room temperature, at 0.2 M KCl, the enzyme is stable at for at least 48 h [Haloferax volcanii]
Cloning: expressed in Escherichia coli using the cytoplasmic expression vectors, pET3a and pET3d. The inactive enzyme is reactivated following overnight incubation in 2 M KCl [Haloferax volcanii]
Purification: recovered using dye-affinity chromatography in the presence of salt [Haloferax volcanii]

Murphy, J.R.; Donini, S.; Kappock, T.J. An active site-tail interaction in the structure of hexahistidine-tagged Thermoplasma acidophilum citrate synthase (2015), Acta Crystallogr. Sect. F, 71, 1292-1299.
Organisms: Thermoplasma acidophilum
Natural substrates and products: acetyl-CoA + H2O + oxaloacetate -> citrate + CoA
Inhibitors (-): ACMX (competitive inhibitor versus acetyl-CoA)
KM: 0.003 mM for acetyl-CoA (pH and temperature not specified in the publication); 0.0052 mM for oxaloacetate (pH and temperature not specified in the publication)
Variants: H222Q (the mutant shows less than 0.05% of wild type activity)
Crystal structure: hanging drop vapor diffusion method, using 0.1 M CHES pH 9.5, 12% (w/v) PEG 4000, 1 mM oxaloacetate
Cloning: expressed in Escherichia coli C41(DE3) cells
Purification: Ni2+-loaded iminodiacetic acid Sepharose column chromatography and Sephadex 200 gel filtration

Xu, B.; Cheng, Y.; Zou, X.; Zhang, X. Ethanol content in plants of Brassica napus L. correlated with waterlogging tolerance index and regulated by lactate dehydrogenase and citrate synthase (2016), Acta Physiol. Plant., 38, 1-9.
Organisms: Brassica napus
Protein: cultivars Zhongshuang 9, H305, Qing 8, 9558, H04, H1020, PH36, Huyou 17, GH01, Zhongshuang 6, 2021, and Zhongshuang 11
Natural substrates and products: acetyl-CoA + H2O + oxaloacetate -> citrate + CoA
Expression: up-regulated (the enzyme transcript level rapidly increases from 0 to 24 h after the waterlogging treatment)
Source tissue: root
Names used: CTS

Duckworth, H.W.; Nguyen, N.T.; Gao, Y.; Donald, L.J.; Maurus, R.; Ayed, A.; Bruneau, B.; Brayer, G.D. Enzyme-substrate complexes of allosteric citrate synthase: evidence for a novel intermediate in substrate binding (2013), Biochim. Biophys. Acta, 1834, 2546-2553.
Organisms: Escherichia coli
Protein: gltA (P0ABH7)
Natural substrates and products: acetyl-CoA + H2O + oxaloacetate -> citrate + CoA
Metals and ions: K+ (activates)
Inhibitors (-): NADH (about 95% inhibition at 0.1 mM)
KM: 0.0105 mM for oxaloacetate (mutant enzyme G181E, pH and temperature not specified in the publication); 0.011 mM for oxaloacetate (wild type enzyme, pH and temperature not specified in the publication); 0.69 mM for acetyl-CoA (mutant enzyme G181E, pH and temperature not specified in the publication); 0.75 mM for acetyl-CoA (wild type enzyme, pH and temperature not specified in the publication); 1.01 mM for acetyl-CoA (mutant enzyme T204R, pH and temperature not specified in the publication)
kcat: 17 s-1 for acetyl-CoA (mutant enzyme T204R, pH and temperature not specified in the publication); 18 s-1 for acetyl-CoA (mutant enzyme G181E, pH and temperature not specified in the publication); 44 s-1 for acetyl-CoA (wild type enzyme, pH and temperature not specified in the publication)
Variants: G181E (the mutant shows reduced activity compared to the wild type enzyme and is not inhibited by NADH); R306L (inactive); T204R (the mutant shows reduced activity compared to the wild type enzyme and is not inhibited by NADH)
Subunits: homohexamer (6 * 47885, calculated from amino acid sequence)
Molecular weight: 47885 Da (6 * 47885, calculated from amino acid sequence)

Ge, Y.; Cao, Z.; Song, P.; Zhu, G. Identification and characterization of a novel citrate synthase from Streptomyces diastaticus No. 7 strain M1033 (2015), Biotechnol. Appl. Biochem., 62, 300-308.
Organisms: Streptomyces diastaticus, Streptomyces diastaticus SM33
Protein: G8XQY5 [Streptomyces diastaticus, Streptomyces diastaticus SM33]
Natural substrates and products: acetyl-CoA + H2O + oxaloacetate -> citrate + CoA [Streptomyces diastaticus, Streptomyces diastaticus SM33]
Metals and ions: Mg2+ (116.6% activity at 2 mM) [Streptomyces diastaticus]; the enzyme does not require monovalent or divalent metal ions for catalysis [Streptomyces diastaticus]; Na+ (112.6% activity at 2 mM) [Streptomyces diastaticus]
Activators (+): AMP (5 mM AMP increases the enzyme activity to about 23%) [Streptomyces diastaticus]
Inhibitors (-): ADP (14% inhibition at 5 mM) [Streptomyces diastaticus]; Ag+ (almost complete inhibition at 2 mM) [Streptomyces diastaticus]; ATP (32% inhibition at 5 mM) [Streptomyces diastaticus]; Co2+ (22% inhibition at 2 mM) [Streptomyces diastaticus]; Cu2+ (10% inhibition at 2 mM) [Streptomyces diastaticus]; Hg2+ (95% inhibition at 2 mM) [Streptomyces diastaticus]; Mn2+ (40% inhibition at 2 mM) [Streptomyces diastaticus]; not influenced by NADH [Streptomyces diastaticus]; Ni2+ (21% inhibition at 2 mM) [Streptomyces diastaticus]; Pb2+ (almost complete inhibition at 2 mM) [Streptomyces diastaticus]; Zn2+ (55% inhibition at 2 mM) [Streptomyces diastaticus]
KM: 0.0112 mM for oxaloacetate (at pH 8.0 and 35°C) [Streptomyces diastaticus]; 0.0584 mM for acetyl-CoA (at pH 8.0 and 35°C) [Streptomyces diastaticus]
kcat: 230.7 s-1 for oxaloacetate (at pH 8.0 and 35°C) [Streptomyces diastaticus]; 262.8 s-1 for acetyl-CoA (at pH 8.0 and 35°C) [Streptomyces diastaticus]
kcat/KM: 4500 mM-1 s-1 for acetyl-CoA (at pH 8.0 and 35°C) [Streptomyces diastaticus]; 20700 mM-1 s-1 for oxaloacetate (at pH 8.0 and 35°C) [Streptomyces diastaticus]
Subunits: homodimer (2 * 48000, SDS-PAGE) [Streptomyces diastaticus]; homodimer (2 * 49868, MALDI-TOF mass spectrometry) [Streptomyces diastaticus]
Molecular weight: 48000 Da (2 * 48000, SDS-PAGE) [Streptomyces diastaticus]; 49868 Da (2 * 49868, MALDI-TOF mass spectrometry) [Streptomyces diastaticus]; 99990 Da (gel filtration) [Streptomyces diastaticus]
pH optimum: 8 [Streptomyces diastaticus]
Temperature optimum: 35 °C [Streptomyces diastaticus]
Thermal stability: 40-55 °C (the enzyme maintains almost all of its initial activity after incubation for 20 min at 40°C or below. The half-life of the enzyme is 10 min at 50°C and is increased to 210 min in the presence of oxaloacetate. Enzyme activity is undetectable after incubation for 10 min at 55°C) [Streptomyces diastaticus]
Cloning: expressed in Escherichia coli Rosetta (DE3) cells [Streptomyces diastaticus]
Purification: Talon metal (Co2+) affinity resin column chromatography [Streptomyces diastaticus]

Roy, C. Insight into sequence, structure and homology modelling of mitochondrial citrate synthase of Homo sapience (2015), Int. J. Pharm. Bio Sci., 6, B1309-B1321.
Organisms: Homo sapiens
Protein: CS (O75390)
Natural substrates and products: acetyl-CoA + H2O + oxaloacetate -> citrate + CoA
Localisation: mitochondrion
pI: 8.5 (calculated from amino acid sequence)

Kobylarz, M.J.; Grigg, J.C.; Sheldon, J.R.; Heinrichs, D.E.; Murphy, M.E. SbnG, a citrate synthase in Staphylococcus aureus: a new fold on an old enzyme (2014), J. Biol. Chem., 289, 33797-33807.
Organisms: Staphylococcus aureus
Protein: A0A0H3K9Z0
Natural substrates and products: acetyl-CoA + H2O + oxaloacetate -> citrate + CoA
Inhibitors (-): Ca2+; Mg2+; not inhibited by EDTA
Variants: D177A (the mutant shows reduced activity compared to the wild type enzyme); E151Q (the mutant shows reduced activity compared to the wild type enzyme); E46Q (the mutant shows reduced activity compared to the wild type enzyme); H47A (the mutant shows reduced activity compared to the wild type enzyme); H96A (the mutant shows reduced activity compared to the wild type enzyme); R72A (the mutant shows reduced activity compared to the wild type enzyme)
Subunits: homohexamer (6 * 28000, SDS-PAGE)
Molecular weight: 28000 Da (6 * 28000, SDS-PAGE); 171000 Da (multi-angle light scattering)
Crystal structure: wild type enzyme bound to calcium by the hanging drop vapor diffusion method, using 0.2 M calcium acetate, 0.1 M imidazole (pH 9.0), and 4-6% (w/v) PEG 8000, and an active site variant E151Q in complex with oxaloacetate by the sitting drop vapor diffusion method, using 5% (v/v) tascimate (pH 7.0), 0.1 M HEPES (pH 7.0), 10% (w/v) PEG monomethyl ether 5000 and about 40 mM guanidine hydrochloride
Cloning: expressed in Escherichia coli BL21(lambdaDE3) cells
Purification: HisTrap column chromatography and Source 15Q column chromatography
Names used: SbnG

Rozycki, B.; Cieplak, M. Citrate synthase proteins in extremophilic organisms: studies within a structure-based model (2014), J. Chem. Phys., 141, 235102.
Organisms: Pyrobaculum aerophilum, Pyrococcus furiosus, Sus scrofa
Protein: PAE1689 (Q8ZWP2) [Pyrobaculum aerophilum]; gltA (Q53554) [Pyrococcus furiosus]; CS (P00889) [Sus scrofa]
Natural substrates and products: acetyl-CoA + H2O + oxaloacetate -> citrate + CoA [Sus scrofa, Pyrococcus furiosus, Pyrobaculum aerophilum]
Localisation: mitochondrion [Sus scrofa]
Subunits: homodimer [Sus scrofa, Pyrococcus furiosus, Pyrobaculum aerophilum]

Sheldon, J.R.; Marolda, C.L.; Heinrichs, D.E. TCA cycle activity in Staphylococcus aureus is essential for iron-regulated synthesis of staphyloferrin A, but not staphyloferrin B: the benefit of a second citrate synthase (2014), Mol. Microbiol., 92, 824-839.
Organisms: Staphylococcus aureus, Staphylococcus aureus Newman
Natural substrates and products: acetyl-CoA + H2O + oxaloacetate -> citrate + CoA [Staphylococcus aureus, Staphylococcus aureus Newman]
Function: malfunction (citrate synthase mutants exhibit altered colony morphology with enhanced pigmentation and reduced colony size and enter stationary phase early than the wild type enzyme) [Staphylococcus aureus]; metabolism (the enzyme is part of the tricarboxylic acid cycle) [Staphylococcus aureus]; physiological function (the enzyme is required for maximal virulence) [Staphylococcus aureus]
Expression: down-regulated (enzyme expression is downregulated during iron starvation) [Staphylococcus aureus]
Names used: CitZ [Staphylococcus aureus]

Schmidtmann, E.; Koenig, A.C.; Orwat, A.; Leister, D.; Hartl, M.; Finkemeier, I. Redox regulation of Arabidopsis mitochondrial citrate synthase (2014), Mol. Plant, 7, 156-169.
Organisms: Arabidopsis thaliana
Protein: CSY4 (P20115)
Natural substrates and products: acetyl-CoA + H2O + oxaloacetate -> citrate + CoA
Activators (+): thioredoxin (a strong and more than 8fold activation of enzyme activity is observed for isoform CS4 with Escherichia coli thioredoxin coupled to reduction by NTR and NADPH)
Inhibitors (-): H2O2 (about 54% inhibition at 0.4 mM)
KM: 71.6 mM for acetyl-CoA (at pH 8.0 and 20°C); 90.3 mM for oxaloacetate (at pH 8.0 and 20°C)
kcat/KM: 1827 mM-1 s-1 for oxaloacetate (at pH 8.0 and 20°C); 4339 mM-1 s-1 for acetyl-CoA (at pH 8.0 and 20°C)
Localisation: mitochondrion
Subunits: dimer or oligomer (the CS4 isoform is not only present as dimer but also as high-molecular-weight oligomer under native conditions)
Molecular weight: 100000 Da (gel filtration)
pH optimum: 8
pH range: 5-9 (nearly 50% of the activity is retained at pH 5.0 or 9.0)
Temperature optimum: 20 °C
Temperature range: 35 °C (nearly 50% of the activity is retained at 35°C)
Cloning: expressed in Escherichia coli BL21 cells
Purification: Ni-NTA column chromatography
Names used: CS4 (isoform)

Zinsser, V.L.; Moore, C.M.; Hoey, E.M.; Trudgett, A.; Timson, D.J. Citrate synthase from the liver fluke Fasciola hepatica (2013), Parasitol. Res., 112, 2413-2417.
Organisms: Fasciola hepatica
Protein: M4QLE7
Natural substrates and products: acetyl-CoA + H2O + oxaloacetate -> citrate + CoA
KM: 0.22 mM for oxaloacetate (at pH 8.1 and 28°C)
Subunits: homodimer (2 * 52000, SDS-PAGE)
Molecular weight: 52000 Da (2 * 52000, SDS-PAGE)
pI: 8.1 (calculated from amino acid sequence)
Cloning: expressed in Escherichia coli Hms174(DE3) cells
Purification: nickel-affinity column chromatography

Han, D.; Shi, Y.; Wang, B.; Liu, W.; Yu, Z.; Lv, B.; Yang, G. Isolation and preliminary functional analysis of MxCS2: a gene encoding a citrate synthase in Malus xiaojinensis (2014), Plant Mol. Biol. Rep., 33, 133-142.
Organisms: Malus baccata var. xiaojinensis
Natural substrates and products: acetyl-CoA + H2O + oxaloacetate -> citrate + CoA
Function: physiological function (enzyme overexpression improves plant tolerance to iron stress in transgenic Arabidopsis, but also leads to increased fresh weight, root length, citrate synthase activity, and contents of chlorophyll, citrate acid and iron, especially when dealt with iron stress)
Expression: up-regulated (mRNA level increases in young leaf, phloem, and root, under a low iron concentration (0.004 mM) and iodoacetic acid conditions at the beginning and reaches the maximum at 12 h)
Localisation: cytoplasmic membrane; mitochondrion
Source tissue: leaf; phloem; root
Subunits: x * 33200, calculated from amino acid sequence
Molecular weight: 33200 Da (x * 33200, calculated from amino acid sequence)
pI: 7.8 (calculated from amino acid sequence)
Cloning: expressed in Arabidopsis thaliana
Names used: CS2

Zhu, N.; Xia, H.; Wang, Z.; Zhao, X.; Chen, T. Engineering of acetate recycling and citrate synthase to improve aerobic succinate production in Corynebacterium glutamicum (2013), PLoS ONE, 8, e60659.
Organisms: Bacillus subtilis
Natural substrates and products: acetyl-CoA + H2O + oxaloacetate -> citrate + CoA
Cloning: expressed in Corynebacterium glutamicum strain ATCC 13032
Names used: gltA

Ferraris, D.M.; Spallek, R.; Oehlmann, W.; Singh, M.; Rizzi, M. Structures of citrate synthase and malate dehydrogenase of Mycobacterium tuberculosis (2015), Proteins, 83, 389-394.
Organisms: Mycobacterium tuberculosis
Protein: gltA2 (P9WPD5)
Natural substrates and products: acetyl-CoA + H2O + oxaloacetate -> citrate + CoA
Crystal structure: hanging drop vapor diffusion method, using 0.2 M magnesium chloride hexahydrate, 0.1M Tris pH 8.5, 3.4 M 1,6-hexandiol
Purification: Ni-NTA column chromatography, Superdex 200 gel filtration, and Sephadex G25 gel filtration
Names used: GltA2; Rv0896

Reddick, J.J.; Sirkisoon, S.; Dahal, R.A.; Hardesty, G.; Hage, N.E.; Booth, W.T.; Quattlebaum, A.L.; Mills, S.N.; Meadows, V.G.; Adams, S.L.H.; Doyle, J.S.; Kiel, B.E. First biochemical characterization of a methylcitric acid cycle from Bacillus subtilis strain 168 (2017), Biochemistry, 56, 5698-5711 .
Organisms: Bacillus subtilis, Bacillus subtilis 168
Protein: mmgD (P45858) [Bacillus subtilis, Bacillus subtilis 168]
Natural substrates and products: acetyl-CoA + H2O + oxaloacetate -> citrate + CoA (MmgD is a bifunctional citrate synthase/2-methylcitrate synthase with 2.3fold higher activity as a 2-methylcitrate synthase. The enzyme is involved in the methylcitric acid cycle) [Bacillus subtilis, Bacillus subtilis 168]; acetyl-CoA + H2O + oxaloacetate -> citrate + CoA (bifunctional enzyme with 2.3-fold higher activity as a 2-methylcitrate synthase) [Bacillus subtilis]; propanoyl-CoA + H2O + oxaloacetate -> (2S,3S)-2-hydroxybutane-1,2,3-tricarboxylate + CoA (bifunctional enzyme with 2.3-fold higher activity as a 2-methylcitrate synthase) [Bacillus subtilis]; propionyl-CoA + H2O + oxaloacetate -> (2S,3S)-2-methylcitrate + CoA (MmgD is a bifunctional citrate synthase/2-methylcitrate synthase with 2.3fold higher activity as a 2-methylcitrate synthase. The enzyme is involved in the methylcitric acid cycle) [Bacillus subtilis]
Substrates and products: acetyl-CoA + H2O + oxaloacetate -> citrate + CoA (MmgD is a bifunctional citrate synthase/2-methylcitrate synthase with 2.3fold higher activity as a 2-methylcitrate synthase) [Bacillus subtilis]; propionyl-CoA + H2O + oxaloacetate -> (2S,3S)-2-methylcitrate + CoA (MmgD is a bifunctional citrate synthase/2-methylcitrate synthase with 2.3fold higher activity as a 2-methylcitrate synthase) [Bacillus subtilis]
Function: metabolism (the enzyme is involved in the methylcitric acid cycle) [Bacillus subtilis]
Cloning: expression in Escherichia coli BL21(DE3) [Bacillus subtilis]; expression in Escherichia coli with polyhistidine tags [Bacillus subtilis]
Names used: bifunctional citrate synthase/2-methylcitrate synthase [Bacillus subtilis]; citrate synthase/2-methylcitrate synthase (bifunctional enzyme with 2.3-fold higher activity as a 2-methylcitrate synthase) [Bacillus subtilis]; mmgD [Bacillus subtilis]; mmgD (bifunctional citrate/2-methylcitrate synthase) [Bacillus subtilis]